One subsystem of Pseudomonas aeruginosa UCBPP-PA14 (BioModels MODEL2106110001), a genome-scale metabolic model of Pseudomonas aeruginosa UCBPP-PA14: 3 reactions and 5 genes.

- UDP-glucose <-> UDP-galactose in the cytosol. UDPglucose 4-epimerase (EC 5.1.3.2), encoded by wbpM or orfM or PA14_11260. *JAB 12/07/14 - not sure about this annotation, may have too many genes in PAO1, but leaving them with their PA14 best hits for now (fewer hits in PA14, PA14_11260 is best match hit to galE), need to remove wbp genes possibly from PAO1 model
- UDP-glucose + D-Galactose 1-phosphate <-> UDP-galactose + Glucose-1-phosphate in the cytosol. UDPglucose--hexose-1-phosphate uridylyltransferase (EC 2.7.7.12), encoded by galU.
- ATP + D-Tagatose 6-phosphate <-> ADP + D-Tagatose 1,6-biphosphate in the cytosol. Phosphofructokinase (EC 2.7.1.11, 2.7.1.144, 2.7.1.145, 2.7.1.56), encoded by fruK.

Genes: wbpM, orfM, PA14_11260, galU, fruK

Subsystem: Galactose metabolism